Participants:
- nitrosobenzene: CHEBI:27986; formula C6H5NO, charge 0; SMILES O=Nc1ccccc1
- NADP(+) [NADP(3−)]: CHEBI:58349; formula C21H25N7O17P3, charge -3; SMILES NC(=O)c1ccc[n+]([C@@H]2O[C@H](COP(=O)([O-])OP(=O)([O-])OC[C@H]3O[C@@H](n4cnc5c(N)ncnc54)[C@H](OP(=O)([O-])[O-])[C@@H]3O)[C@@H](O)[C@H]2O)c1
- H2O [water]: CHEBI:15377; formula H2O, charge 0; SMILES O
- nitrobenzene: CHEBI:27798; formula C6H5NO2, charge 0; SMILES O=[N+]([O-])c1ccccc1
- NADPH [NADPH(4−)]: CHEBI:57783; formula C21H26N7O17P3, charge -4; SMILES NC(=O)C1=CN([C@@H]2O[C@H](COP(=O)([O-])OP(=O)([O-])OC[C@H]3O[C@@H](n4cnc5c(N)ncnc54)[C@H](OP(=O)([O-])[O-])[C@@H]3O)[C@@H](O)[C@H]2O)C=CC1
- H(+) [hydron]: CHEBI:15378; formula H, charge 1; SMILES [H+]
Reaction SMILES (left to right): O=NC1=CC=CC=C1.NC(=O)C1=CC=C[N+]([C@@H]2O[C@H](COP(=O)([O-])OP(=O)([O-])OC[C@H]3O[C@@H](N4C=NC5=C4N=CN=C5N)[C@H](OP(=O)([O-])[O-])[C@@H]3O)[C@@H](O)[C@H]2O)=C1.[H]O[H]>>O=[N+]([O-])C1=CC=CC=C1.NC(=O)C1=CN([C@@H]2O[C@H](COP(=O)([O-])OP(=O)([O-])OC[C@H]3O[C@@H](N4C=NC5=C4N=CN=C5N)[C@H](OP(=O)([O-])[O-])[C@@H]3O)[C@@H](O)[C@H]2O)C=CC1.[H+]
Status: approved, chemically balanced.

Literature: PMID:7601851, PMID:16517619

These participants make up RHEA:52892: nitrosobenzene + NADP(+) + H2O = nitrobenzene + NADPH + H(+)
Cross-references: MetaCyc RXN-18436; KEGG R05401
Comment: RHEA:52892 part of RHEA:52884
